One carbon pool by folate in Ogataea polymorpha
Subsystem of hanpo-GEM, a genome-scale metabolic model of Ogataea polymorpha. It holds 25 reactions and 19 genes.

reaction | equation | compartment | EC | gene rule | PMID
5-formethyltetrahydrofolate cyclo-ligase | 5-formyltetrahydrofolic acid + ATP => 5,10-methenyl-THF + ADP + phosphate | cytoplasm | 6.3.3.2 | Hanpo2_88534 | -
methenyltetrahydrofolate cyclohydrolase | 5,10-methenyl-THF + H2O <=> 10-formyl-THF + H+ | cytoplasm | 1.5.1.5, 3.5.4.9, 6.3.4.3 | Hanpo2_15349 or Hanpo2_16045 or Hanpo2_74683 | -
formate-tetrahydrofolate ligase | ATP + formate + THF <=> 10-formyl-THF + ADP + phosphate | cytoplasm | 1.5.1.5, 3.5.4.9, 6.3.4.3 | Hanpo2_15349 or Hanpo2_16045 or Hanpo2_74683 | 10871621, 1916088, 8852837
glycinamide ribotide transformylase | 10-formyl-THF + 5-phospho-ribosyl-glycineamide => 5'-phosphoribosyl-N-formylglycineamide + H+ + THF | cytoplasm | 2.1.2.2 | Hanpo2_16943 | -
glycine hydroxymethyltransferase | L-serine + THF <=> 5,10-methylenetetrahydrofolate + H2O + L-glycine | cytoplasm | 2.1.2.1 | Hanpo2_16103 or Hanpo2_24994 | 8852837
5,10-methylenetetrahydrofolate reductase (NADPH) | 5,10-methylenetetrahydrofolate + 2 H+ + NADPH => 5-methyltetrahydrofolate + NADP(+) | cytoplasm | 1.5.1.20 | Hanpo2_17575 or Hanpo2_91824 | 21623372
methylenetetrahydrofolate dehydrogenase (NADP) | 5,10-methylenetetrahydrofolate + NADP(+) <=> 5,10-methenyl-THF + NADPH | cytoplasm | 1.5.1.5, 3.5.4.9, 6.3.4.3 | Hanpo2_15349 or Hanpo2_16045 or Hanpo2_74683 | -
methylenetetrahydrofolate dehydrogenase (NAD) | 5,10-methylenetetrahydrofolate + NAD => 5,10-methenyl-THF + NADH | cytoplasm | 1.5.1.15 | Hanpo2_93533 | -
thymidylate synthase | 5,10-methylenetetrahydrofolate + dUMP => dihydrofolic acid + dTMP | cytoplasm | 2.1.1.45 | Hanpo2_92172 | -
dihydrofolate reductase | dihydrofolic acid + H+ + NADPH => NADP(+) + THF | cytoplasm | 1.5.1.3 | Hanpo2_7518 | -
phosphoribosylaminoimidazolecarboxamide formyltransferase | 10-formyl-THF + AICAR <=> phosphoribosyl-formamido-carboxamide + THF | cytoplasm | 2.1.2.3, 3.5.4.10 | Hanpo2_15686 | -
inosine monophosphate cyclohydrolase | phosphoribosyl-formamido-carboxamide <=> H2O + IMP | cytoplasm | 2.1.2.3, 3.5.4.10 | Hanpo2_15686 | -
dihydrofolate reductase | dihydrofolic acid + H+ + NADPH => NADP(+) + THF | mitochondrion | 1.5.1.3 | Hanpo2_7518 | -
methylenetetrahydrofolate dehydrogenase (NADP) | 5,10-methylenetetrahydrofolate + NADP(+) <=> 5,10-methenyl-THF + NADPH | mitochondrion | 1.5.1.5, 3.5.4.9, 6.3.4.3 | Hanpo2_15349 or Hanpo2_16045 or Hanpo2_74683 | 10871621, 1916088, 8852837
methenyltetrahydrifikate cyclohydrolase | 5,10-methenyl-THF + H2O <=> 10-formyl-THF + H+ | mitochondrion | 1.5.1.5, 3.5.4.9, 6.3.4.3 | Hanpo2_15349 or Hanpo2_16045 or Hanpo2_74683 | -
formate-tetrahydrofolate ligase | ATP + formate + THF <=> 10-formyl-THF + ADP + phosphate | mitochondrion | 1.5.1.5, 3.5.4.9, 6.3.4.3 | Hanpo2_15349 or Hanpo2_16045 or Hanpo2_74683 | 10871621, 1916088, 8852837
tetrahydrofolate aminomethyltransferase | 5,10-methenyl-THF + H2O => 5-formyltetrahydrofolic acid + H+ | mitochondrion | 1.4.4.2, 1.8.1.4, 2.1.2.10 | OLD_sce_YAL044C and Hanpo2_15592 and Hanpo2_91309 and Hanpo2_15589 | -
glycine cleavage system | L-glycine + NAD + THF => 5,10-methylenetetrahydrofolate + ammonium + carbon dioxide + NADH | mitochondrion | 1.4.4.2, 1.8.1.4, 2.1.2.10 | OLD_sce_YAL044C and Hanpo2_15592 and Hanpo2_91309 and Hanpo2_15589 | -
glycine hydroxymethyltransferase | L-serine + THF <=> 5,10-methylenetetrahydrofolate + H2O + L-glycine | mitochondrion | 2.1.2.1 | Hanpo2_16103 or Hanpo2_24994 | 22672422, 8852837
glycine-cleavage complex (lipoamide) | H+ + L-glycine + lipoamide => carbon dioxide + S(8)-aminomethyldihydrolipoamide | mitochondrion | 1.4.4.2, 1.8.1.4, 2.1.2.10 | OLD_sce_YAL044C and Hanpo2_15592 and Hanpo2_91309 and Hanpo2_15589 | -
glycine-cleavage system (lipoamide) | S(8)-aminomethyldihydrolipoamide + THF => 5,10-methylenetetrahydrofolate + ammonium + dihydrolipoamide | mitochondrion | 1.4.4.2, 1.8.1.4, 2.1.2.10 | OLD_sce_YAL044C and Hanpo2_15592 and Hanpo2_91309 and Hanpo2_15589 | -
glycine-cleavage complex (lipoamide) | dihydrolipoamide + NAD => H+ + lipoamide + NADH | mitochondrion | 1.2.4.2, 1.4.4.2, 1.8.1.4, 2.1.2.10, 2.3.1.61 | (OLD_sce_YAL044C and Hanpo2_15592 and Hanpo2_91309 and Hanpo2_15589) or (Hanpo2_17478 and Hanpo2_91309 and Hanpo2_17421) | -
glycine-cleavage complex (lipoylprotein) | H+ + L-glycine + lipoylprotein => carbon dioxide + S(8)-aminomethyldihydrolipoylprotein | mitochondrion | 1.4.4.2, 1.8.1.4, 2.1.2.10 | OLD_sce_YAL044C and Hanpo2_15592 and Hanpo2_91309 and Hanpo2_15589 | -
glycine-cleavage complex (lipoylprotein) | S(8)-aminomethyldihydrolipoylprotein + THF => 5,10-methylenetetrahydrofolate + ammonium + dihydrolipoylprotein | mitochondrion | 1.4.4.2, 1.8.1.4, 2.1.2.10 | OLD_sce_YAL044C and Hanpo2_15592 and Hanpo2_91309 and Hanpo2_15589 | -
glycine-cleavage complex (lipoylprotein) | dihydrolipoylprotein + NAD => H+ + lipoylprotein + NADH | mitochondrion | 1.4.4.2, 1.8.1.4, 2.1.2.10 | OLD_sce_YAL044C and Hanpo2_15592 and Hanpo2_91309 and Hanpo2_15589 | -